EC 3.5.1.19: nicotinamidase (BRENDA) (part 2 of 5)
Reaction: nicotinamide + H2O = nicotinate + NH3

Activators (+):
- stress suppresses the inhibitory effect of nicotinamide through the induction of PNC1 expression; Saccharomyces cerevisiae [Gallo 2004]
- 2-mercaptoethanol (2 mM, 2fold activation); Acidilobus saccharovorans [Stekhanova 2014b]
- 2-mercaptoethanol (2 mM, 2fold increase in activity); Acidilobus saccharovorans [Stekhanova 2014a]
- dithiothreitol (2 mM, 2.1fold activation); Acidilobus saccharovorans [Stekhanova 2014b]
- dithiothreitol (2 mM, 2.1fold increase in activity); Acidilobus saccharovorans [Stekhanova 2014a]
- DTT; Arabidopsis thaliana [Hunt 2007]
- EDTA (57% inhibitioin at 10 mM. 10% inhibition at 1 mM); Acidilobus saccharovorans [Stekhanova 2014b]
- EDTA (less than 0.5 mM, slight enhancement of deaminase activity); Flavobacterium peregrinum [Tanigawa 1972]
- MgCl2; Arabidopsis thaliana [Hunt 2007]
- Serum albumin (0.02%, 9% activation); Mus musculus [Wintzerith 1980]

Inhibitors (-):
- enzyme is not a subject to feedback inhibition; Salmonella enterica subsp. enterica serovar Typhimurium [Foster 1979]
- not inhibited by 10 mM EDTA; Saccharomyces cerevisiae [Smith 2012]
- not inhibited by 3-hydroxypyridine; Borreliella burgdorferi [French 2010a]
- not inhibited by 3-hydroxypyridine and 2-chloropyridine-3-carbaldehyde; Plasmodium falciparum [French 2010a]
- not inhibited by 3-hydroxypyridine and 6-fluoropyridine-3-carbaldehyde; Saccharomyces cerevisiae [French 2010a]
- not inhibited by nicotinic acid; Caenorhabditis elegans [French 2010a]
- pyridine nitrogen and the carbonyl carbon of nicotinamide are involved in substrate-enzyme binding, and the enzyme exhibits steric hindrance in binding nicotinamide analogues with substituents at the 1-position, 5-position, and 6-positions of the pyridine ring; Micrococcus luteus [Johnson 1974]
- 2,2'-dipyridyl (Mg2+ reverses inhibition); Aspergillus niger [Sarma 1964]
- 2-chloropyridine-3-carbaldehyde; Borreliella burgdorferi, Saccharomyces cerevisiae [French 2010a]
- 2-mercaptoethanol; Mus musculus [Wintzerith 1980]
- 3-(3-pyridyl)-1-propanol (moderate); Micrococcus luteus [Johnson 1974]
- 3-acetylpyridine; Borreliella burgdorferi, Plasmodium falciparum, Saccharomyces cerevisiae, Streptococcus pneumoniae [French 2010a]
- 3-acetylpyridine (competitive); Flavobacterium peregrinum [Tanigawa 1980]
- 3-acetylpyridine (competitive inhibition); Saccharomyces cerevisiae [Smith 2012]
- 3-acetylpyridine (moderate); Micrococcus luteus [Johnson 1974]
- 3-aminomethylpyridine (potent); Micrococcus luteus [Johnson 1974]
- 3-chloropyridine (moderate); Micrococcus luteus [Johnson 1974]
- 3-Cyanopyridine; Borreliella burgdorferi, Plasmodium falciparum, Saccharomyces cerevisiae, Streptococcus pneumoniae [French 2010a]
- 3-Cyanopyridine (potent); Micrococcus luteus [Johnson 1974]
- 3-hydroxypyridine; Streptococcus pneumoniae [French 2010a]
- 3-indolepropionic acid (inhibits amidase and esterase activity); Oryctolagus cuniculus [Albizati 1972]
- 3-pyridine carboxaldehyde (competitive inhibitor); Mycobacterium tuberculosis [Seiner 2010]
- 3-Pyridineacetonitrile (moderate); Micrococcus luteus [Johnson 1974]
- 3-pyridinealdoxime (potent); Micrococcus luteus [Johnson 1974]
- 3-Pyridinecarboxaldehyde (potent); Micrococcus luteus [Johnson 1974]
- 3-Pyridylcarbinol (potent); Micrococcus luteus [Johnson 1974]
- 4-aminonicotinamide (potent); Micrococcus luteus [Johnson 1974]
- 4-methoxylnicotinaldehyde (weak inhibitor); Borreliella burgdorferi, Caenorhabditis elegans, Plasmodium falciparum, Saccharomyces cerevisiae, Streptococcus pneumoniae [French 2010a]
- 5-bromo-nicotinaldehyde; uncultured bacterium [Zapata-Perez 2016]
- 5-bromonicotinaldehyde; unidentified, uncultured Acidobacteria bacterium [Zapata-Perez 2016, Zapata-Perez 2017]
- 5-bromonicotinaldehyde (competitive inhibition); Oceanobacillus iheyensis [Sanchez-Carron 2013]
- 5-bromopyridine-3-carbaldehyde (potent inhibitor); Plasmodium falciparum, Saccharomyces cerevisiae [French 2010a]
- 5-methoxynicotinaldehyde (competitive inhibitor); Streptococcus pneumoniae [French 2010b]
- 5-methoxypyridine-3-carbaldehyde (potent inhibitor); Borreliella burgdorferi, Caenorhabditis elegans, Plasmodium falciparum, Saccharomyces cerevisiae, Streptococcus pneumoniae [French 2010a]
- 5-methylnicotinaldehyde; Borreliella burgdorferi, Caenorhabditis elegans, Plasmodium falciparum, Saccharomyces cerevisiae, Streptococcus pneumoniae [French 2010a]
- 5-Methylnicotinamide (competitive); Micrococcus luteus [Gadd 1974]
- 5-Methylnicotinamide (moderate); Micrococcus luteus [Johnson 1974]
- 5-methylpyridine-3-carbaldehyde (potent inhibitor); Borreliella burgdorferi, Plasmodium falciparum, Saccharomyces cerevisiae [French 2010a]
- 6-fluoropyridine-3-carbaldehyde; Borreliella burgdorferi, Plasmodium falciparum [French 2010a]
- 8-hydroxyquinoline; Aspergillus niger [Sarma 1964]
- Ag+; Mus musculus [Wintzerith 1980]
- benzaldehyde (competitive inhibition); Saccharomyces cerevisiae [Smith 2012]
- benzoic acid (inhibits amidase and esterase activity); Oryctolagus cuniculus [Albizati 1972]
- Carbobenzoxyamido-2-phenyl-ethyl-chloromethyl-ketone; Oryctolagus cuniculus [Gillam 1973]
- Cu2+; Mus musculus, Pseudomonas sp. [Wintzerith 1980, Kgayama 1990]
- Cu2+ (CuSO4); Flavobacterium peregrinum [Tanigawa 1972, Tanigawa 1980]
- CuCl2; Arabidopsis thaliana [Hunt 2007]
- Cys; Mus musculus [Wintzerith 1980]
- diisopropylfluorophosphate; Oryctolagus cuniculus [Albizati 1972, Gillam 1973]
- dithiothreitol; Mus musculus [Wintzerith 1980]
- EDTA; Aspergillus niger, Flavobacterium peregrinum [Sarma 1964, Tanigawa 1980]
- EDTA (0.02 mM, 46% inhibition); Mus musculus [Wintzerith 1980]
- EDTA (10 mM, 57% loss of activity); Acidilobus saccharovorans [Stekhanova 2014a]
- EDTA (2 mM, no effect); Micrococcus luteus [Gadd 1974]
- Fe2+; Flavobacterium peregrinum, Mus musculus [Tanigawa 1972, Wintzerith 1980]
- Fe2+ (FeCl2); Flavobacterium peregrinum [Tanigawa 1980]
- Fe3+ (1 mM, 94% inhibition); Acidilobus saccharovorans [Stekhanova 2014a, Stekhanova 2014b]
- guanidinium hydrochloride (3.4 M, complete inhibition); Oryctolagus cuniculus [Gillam 1973]
- Hg2+; Mus musculus, Pseudomonas sp. [Wintzerith 1980, Kgayama 1990]
- HgCl2; Flavobacterium peregrinum [Tanigawa 1972, Tanigawa 1980]
- Hydrocinnamic acid (inhibits amidase and esterase activity); Oryctolagus cuniculus [Albizati 1972]
- iodoacetamide (reversible, competitive inhibitor); Mycobacterium tuberculosis [Seiner 2010]
- isoniazid (moderate); Micrococcus luteus [Johnson 1974]
- L-thyroxine; Oryctolagus cuniculus [Gillam 1973]
- N,N'-diethylnicotinamide (competitive); Flavobacterium peregrinum [Tanigawa 1980]
- N-ethylmaleimide; Saccharomyces cerevisiae [Yan 1987]
- N2-ethylnicotinamide (competitive); Flavobacterium peregrinum [Tanigawa 1980]
- N2-methylnicotinamide (competitive); Flavobacterium peregrinum [Tanigawa 1980]
- NaCl (50 mM, 12% inhibition); Acidilobus saccharovorans [Stekhanova 2014b]
- NaCl (500 mM, 12% inhibition); Acidilobus saccharovorans [Stekhanova 2014a]
- NAD+ (competitive with respect to nicotinamide); Mus musculus [Wintzerith 1980]
- NiCl2; Arabidopsis thaliana [Hunt 2007]
- nicotinal hydroxamic acid (moderate); Micrococcus luteus [Johnson 1974]
- nicotinaldehyde; Saccharomyces cerevisiae, uncultured bacterium, unidentified, uncultured Acidobacteria bacterium [Yan 1987, Zapata-Perez 2016, Zapata-Perez 2017]
- nicotinaldehyde (competitive inhibition); Oceanobacillus iheyensis [Sanchez-Carron 2013]
- nicotinaldehyde (competitive inhibitor); Streptococcus pneumoniae [French 2010b]
- nicotinaldehyde (most potent inhibitor); Saccharomyces cerevisiae [Smith 2012]
- nicotinaldehyde (potent competitive inhibitor); Borreliella burgdorferi, Caenorhabditis elegans, Plasmodium falciparum, Saccharomyces cerevisiae, Streptococcus pneumoniae [French 2010a]
- nicotinamide (inhibits esterolysis of p-nitrophenyl acetate); Oryctolagus cuniculus [Albizati 1972]
- nicotinamide analogs (analogs with a trivalent nitrogen, competitive inhibition); Flavobacterium peregrinum [Tanigawa 1972]
- nicotinic acid; Borreliella burgdorferi, Plasmodium falciparum, Saccharomyces cerevisiae, Streptococcus pneumoniae [French 2010a]
- nicotinic acid (competitive inhibition); Saccharomyces cerevisiae [Smith 2012]
- nicotinic acid (inhibits amidase and esterase activity); Oryctolagus cuniculus [Albizati 1972]
- nicotinic acid hydrazide (competitive); Flavobacterium peregrinum [Tanigawa 1980]
- nicotinic acid hydrazide (potent); Micrococcus luteus [Johnson 1974]
- nipecotamide (moderate); Micrococcus luteus [Johnson 1974]
- o-bromobenzamide (moderate); Micrococcus luteus [Johnson 1974]
- p-nitrophenol (inhibits amidase and esterase activity); Oryctolagus cuniculus [Albizati 1972]
- PCMB; Flavobacterium peregrinum, Micrococcus luteus [Tanigawa 1972, Gadd 1974, Tanigawa 1980]
- Pyrazinamide (moderate); Micrococcus luteus [Johnson 1974]
- Pyrazinamide (the natural resistance of Mycobacterium kansasii to pyrazinamide is due to a deficient pyrazinamidase activity of nicotinamidase); Mycobacterium kansasii [Sun 1999]
- pyrazinecarbonitrile (irreversible inactivator); Mycobacterium tuberculosis [Seiner 2010]
- pyrazinoic acid (competitive inhibition); Saccharomyces cerevisiae [Smith 2012]
- pyridine-3-carbonitrile (reversible, competitive inhibitor); Mycobacterium tuberculosis [Seiner 2010]
- Sodium diethyl dithiocarbamate; Aspergillus niger [Sarma 1964]
- sulfhydryl reagents; Mus musculus [Wintzerith 1980]
- Thionicotinamide (moderate); Micrococcus luteus [Johnson 1974]
- Triton X-100 (0.1%, 24% inhibition); Mus musculus [Wintzerith 1980]
- Urea (1 M, 20% inhibition); Mus musculus [Wintzerith 1980]
- Urea (8 M, complete inhibition); Oryctolagus cuniculus [Gillam 1973]
- Zn2+; Mus musculus [Wintzerith 1980]
- Zn2+ (5 mM, complete inactivation); Acidilobus saccharovorans [Stekhanova 2014a]
- Zn2+ (5 mM, complete inhibition); Acidilobus saccharovorans [Stekhanova 2014b]
- Zn2+ (ZnCl2); Flavobacterium peregrinum [Tanigawa 1972, Tanigawa 1980]
- ZnCl2; Arabidopsis thaliana [Hunt 2007]

Ki:
- 0.000011 mM for nicotinaldehyde (in 100 mM phosphate buffer, pH 7.3 at 25°C); Streptococcus pneumoniae [French 2010a]
- 0.000015 mM for nicotinaldehyde (pH 7.3, temperature not specified in the publication, substrate: pyrazinamide); unidentified [Zapata-Perez 2016]
- 0.000022 mM for nicotinaldehyde (isoform PNC2, in 100 mM phosphate buffer, pH 7.3 at 25°C); Caenorhabditis elegans [French 2010a]
- 0.000023 mM for 5-methylnicotinaldehyde (in 100 mM phosphate buffer, pH 7.3 at 25°C); Plasmodium falciparum [French 2010a]
- 0.000023 mM for 5-methylpyridine-3-carbaldehyde (in 100 mM phosphate buffer, pH 7.3 at 25°C); Plasmodium falciparum [French 2010a]
- 0.000034 mM for nicotinaldehyde (in 100 mM phosphate buffer, pH 7.3 at 25°C); Plasmodium falciparum [French 2010a]
- 0.000039 mM for 5-methoxypyridine-3-carbaldehyde (in 100 mM phosphate buffer, pH 7.3 at 25°C); Plasmodium falciparum [French 2010a]
- 0.000056 mM for 5-methoxypyridine-3-carbaldehyde (in 100 mM phosphate buffer, pH 7.3 at 25°C); Streptococcus pneumoniae [French 2010a]
- 0.00007 mM for 5-bromonicotinaldehyde (pH 7.3, temperature not specified in the publication, substrate: pyrazinamide); unidentified [Zapata-Perez 2016]
- 0.00011 mM for nicotinaldehyde (in 100 mM phosphate buffer, pH 7.3 at 25°C); Borreliella burgdorferi [French 2010a]
- 0.00011 mM for nicotinaldehyde (isoform PNC1, in 100 mM phosphate buffer, pH 7.3 at 25°C); Caenorhabditis elegans [French 2010a]
- 0.00014 mM for 5-methoxypyridine-3-carbaldehyde (isoform PNC2, in 100 mM phosphate buffer, pH 7.3 at 25°C); Caenorhabditis elegans [French 2010a]
- 0.00018 mM for nicotinaldehyde (37°C, pH 7.3); uncultured Acidobacteria bacterium [Zapata-Perez 2017]
- 0.00019 mM for 5-methylpyridine-3-carbaldehyde (in 100 mM phosphate buffer, pH 7.3 at 25°C); Borreliella burgdorferi [French 2010a]
- 0.00029 mM for 3-pyridine carboxaldehyde (wild type enzyme, in 100 mM HEPES at pH 8.0 and 25°C); Mycobacterium tuberculosis [Seiner 2010]
- 0.00031 mM for 5-methoxypyridine-3-carbaldehyde (isoform PNC1, in 100 mM phosphate buffer, pH 7.3 at 25°C); Caenorhabditis elegans [French 2010a]
- 0.00044 mM for 4-methoxylnicotinaldehyde (isoform PNC2, in 100 mM phosphate buffer, pH 7.3 at 25°C); Caenorhabditis elegans [French 2010a]
- 0.00059 mM for 5-bromopyridine-3-carbaldehyde (in 100 mM phosphate buffer, pH 7.3 at 25°C); Plasmodium falciparum [French 2010a]
- 0.00065 mM for 5-methylpyridine-3-carbaldehyde (in 100 mM phosphate buffer, pH 7.3 at 25°C); Saccharomyces cerevisiae [French 2010a]
- 0.00085 mM for 5-methoxypyridine-3-carbaldehyde (in 100 mM phosphate buffer, pH 7.3 at 25°C); Borreliella burgdorferi [French 2010a]
- 0.00094 mM for nicotinaldehyde (wild type enzyme, in 50 mM sodium phosphate (pH 7.5), at 25°C); Saccharomyces cerevisiae [Smith 2012]
- 0.001 mM for 4-methoxylnicotinaldehyde (in 100 mM phosphate buffer, pH 7.3 at 25°C); Plasmodium falciparum [French 2010a]
- 0.0014 mM for nicotinaldehyde (in 100 mM phosphate buffer, pH 7.3 at 25°C); Saccharomyces cerevisiae [French 2010a]
- 0.00147 mM for 5-bromonicotinaldehyde (37°C, pH 7.3); uncultured Acidobacteria bacterium [Zapata-Perez 2017]
- 0.0035 mM for nicotinaldehyde (recombinant wild-type enzyme, pH 7.3, 37°C); Oceanobacillus iheyensis [Sanchez-Carron 2013]
- 0.0038 mM for 5-methoxypyridine-3-carbaldehyde (in 100 mM phosphate buffer, pH 7.3 at 25°C); Saccharomyces cerevisiae [French 2010a]
- 0.004 mM for 5-bromopyridine-3-carbaldehyde (in 100 mM phosphate buffer, pH 7.3 at 25°C); Saccharomyces cerevisiae [French 2010a]
- 0.004 mM for 6-fluoropyridine-3-carbaldehyde (in 100 mM phosphate buffer, pH 7.3 at 25°C); Plasmodium falciparum [French 2010a]
- 0.0044 mM for 5-bromonicotinaldehyde (recombinant wild-type enzyme, pH 7.3, 37°C); Oceanobacillus iheyensis [Sanchez-Carron 2013]
- 0.018 mM for 6-fluoropyridine-3-carbaldehyde (in 100 mM phosphate buffer, pH 7.3 at 25°C); Borreliella burgdorferi [French 2010a]
- 0.0206 mM for benzaldehyde (wild type enzyme, in 50 mM sodium phosphate (pH 7.5), at 25°C); Saccharomyces cerevisiae [Smith 2012]
- 0.05 mM for 4-methoxylnicotinaldehyde (in 100 mM phosphate buffer, pH 7.3 at 25°C); Streptococcus pneumoniae [French 2010a]
- 0.068 mM for 4-methoxylnicotinaldehyde (in 100 mM phosphate buffer, pH 7.3 at 25°C); Saccharomyces cerevisiae [French 2010a]
- 0.085 mM for 3-Cyanopyridine (in 100 mM phosphate buffer, pH 7.3 at 25°C); Saccharomyces cerevisiae [French 2010a]
- 0.1 mM for pyridine-3-carbonitrile (Ki about 0.1 mM, wild type enzyme, in 100 mM HEPES at pH 8.0 and 25°C); Mycobacterium tuberculosis [Seiner 2010]
- 0.12 mM for nicotinic acid (wild type enzyme, in 50 mM sodium phosphate (pH 7.5), at 25°C); Saccharomyces cerevisiae [Smith 2012]
- 0.153 mM for 4-methoxylnicotinaldehyde (in 100 mM phosphate buffer, pH 7.3 at 25°C); Borreliella burgdorferi [French 2010a]
- 0.316 mM for 3-acetylpyridine (wild type enzyme, in 50 mM sodium phosphate (pH 7.5), at 25°C); Saccharomyces cerevisiae [Smith 2012]
- 0.37 mM for 2-chloropyridine-3-carbaldehyde (in 100 mM phosphate buffer, pH 7.3 at 25°C); Borreliella burgdorferi [French 2010a]
- 0.5 mM for 3-Cyanopyridine (in 100 mM phosphate buffer, pH 7.3 at 25°C); Streptococcus pneumoniae [French 2010a]
- 1 mM for 3-Cyanopyridine (in 100 mM phosphate buffer, pH 7.3 at 25°C); Plasmodium falciparum [French 2010a]
- 2 mM for 3-Cyanopyridine (in 100 mM phosphate buffer, pH 7.3 at 25°C); Borreliella burgdorferi [French 2010a]
- 2 mM for nicotinic acid (in 100 mM phosphate buffer, pH 7.3 at 25°C); Streptococcus pneumoniae [French 2010a]
- 5 mM for 2-chloropyridine-3-carbaldehyde (in 100 mM phosphate buffer, pH 7.3 at 25°C); Saccharomyces cerevisiae [French 2010a]
- 6.7 mM for pyrazinoic acid (wild type enzyme, in 50 mM sodium phosphate (pH 7.5), at 25°C); Saccharomyces cerevisiae [Smith 2012]

KM:
- Michaelis-Menten kinetics; Oceanobacillus iheyensis [Sanchez-Carron 2013]
- 0.0002 mM for nicotinamide; Flavobacterium peregrinum [Tanigawa 1972, Tanigawa 1980]
- 0.0018 mM for nicotinamide (Km below 0.0018 mM, mutant enzyme D51N, in 50 mM sodium phosphate (pH 7.5), at 25°C); Saccharomyces cerevisiae [Smith 2012]
- 0.0024 mM for nicotinamide (Km below 0.0024 mM, mutant enzyme D51A, in 50 mM sodium phosphate (pH 7.5), at 25°C); Saccharomyces cerevisiae [Smith 2012]
- 0.0027 mM for nicotinamide (Km below 0.0027 mM, mutant enzyme H94A, in 50 mM sodium phosphate (pH 7.5), at 25°C); Saccharomyces cerevisiae [Smith 2012]
- 0.0027 mM for nicotinamide (wild type enzyme, in 100 mM phosphate buffer, pH 7.3 at 25°C); Streptococcus pneumoniae [French 2010a]
- 0.0029 mM for nicotinamide; Micrococcus luteus [Gadd 1974]
- 0.003 mM for nicotinamide (wild type enzyme, in 100 mM phosphate buffer, pH 7.3 at 25°C); Plasmodium falciparum [French 2010a]
- 0.005 mM for nicotinamide; Pseudomonas sp. [Kgayama 1990]
- 0.006 mM for nicotinamide; Mus musculus [Wintzerith 1980]
- 0.0065 mM for nicotinamide (Km below 0.0065 mM, mutant enzyme K122A, in 50 mM sodium phosphate (pH 7.5), at 25°C); Saccharomyces cerevisiae [Smith 2012]
- 0.0065 mM for nicotinamide (mutant enzyme H53A, in 50 mM sodium phosphate (pH 7.5), at 25°C); Saccharomyces cerevisiae [Smith 2012]
- 0.0096 mM for nicotinamide (wild type enzyme, in 50 mM sodium phosphate (pH 7.5), at 25°C); Saccharomyces cerevisiae [Smith 2012]
- 0.0106 mM for nicotinamide (wild type enzyme, in 100 mM phosphate buffer, pH 7.3 at 25°C); Saccharomyces cerevisiae [French 2010a]
- 0.013 mM for nicotinamide (mutant enzyme H57D, in 100 mM HEPES at pH 8.0 and 25°C); Mycobacterium tuberculosis [Seiner 2010]
- 0.014 mM for nicotinamide (wild type enzyme, in 100 mM HEPES at pH 8.0 and 25°C); Mycobacterium tuberculosis [Seiner 2010]
- 0.016 mM for Pyrazinamide (mutant enzyme H57D, in 100 mM HEPES at pH 8.0 and 25°C); Mycobacterium tuberculosis [Seiner 2010]
- 0.017 mM for nicotinamide (pH and temperature not specified in the publication); Thermus thermophilus [Taniguchi 2017]
- 0.025 mM for Benzamide (wild type enzyme, in 50 mM sodium phosphate (pH 7.5), at 25°C); Saccharomyces cerevisiae [Smith 2012]
- 0.033 mM for nicotinamide; Saccharomyces cerevisiae, Mycobacterium tuberculosis [Yan 1987, Boshoff 1998]
- 0.0367 mM for nicotinamide (wild type enzyme, in 100 mM phosphate buffer, pH 7.3 at 25°C); Borreliella burgdorferi [French 2010a]
- 0.049 mM for nicotinamide (pH 7.3, temperature not specified in the publication); unidentified [Zapata-Perez 2016]
- 0.056 mM for Pyrazinamide; Pseudomonas sp. [Kgayama 1990]
- 0.061 mM for 5-Methylnicotinamide (wild type enzyme, in 50 mM sodium phosphate (pH 7.5), at 25°C); Saccharomyces cerevisiae [Smith 2012]
- 0.07 mM for nicotinamide; Escherichia coli [Pardee 1971]
- 0.076 mM for nicotinamide (wild type enzyme isoform PNC2, in 100 mM phosphate buffer, pH 7.3 at 25°C); Caenorhabditis elegans [French 2010a]
- 0.1 mM for nicotinamide (37°C, pH 7.3, mutant enzyme A151C); uncultured Acidobacteria bacterium [Zapata-Perez 2017]
- 0.103 mM for Pyrazinamide (pH 7.3, temperature not specified in the publication); unidentified [Zapata-Perez 2016]
- 0.113 mM for nicotinamide (wild type enzyme isoform PNC1, in 100 mM phosphate buffer, pH 7.3 at 25°C); Caenorhabditis elegans [French 2010a]
- 0.118 mM for nicotinamide; Arabidopsis thaliana [Wang 2007]
- 0.12 mM for nicotinamide (37°C, pH 7.3, wild-type enzyme); uncultured Acidobacteria bacterium [Zapata-Perez 2017]
- 0.13 mM for nicotinamide (enzyme in crude lysates); Plasmodium falciparum [Zrez 1990]
- 0.13 mM for nicotinamide (recombinant mutant E65H, pH 7.3, 37°C); Oceanobacillus iheyensis [Sanchez-Carron 2013]
- 0.14 mM for 5-Methylnicotinamide (37°C, pH 7.3, mutant enzyme H75E); uncultured Acidobacteria bacterium [Zapata-Perez 2017]
- 0.15 mM for nicotinamide (37°C, pH 7.3, mutant enzyme H75E); uncultured Acidobacteria bacterium [Zapata-Perez 2017]
- 0.157 mM for Pyrazinamide (wild type enzyme, in 50 mM sodium phosphate (pH 7.5), at 25°C); Saccharomyces cerevisiae [Smith 2012]
- 0.17 mM for nicotinamide (recombinant mutant F68W, pH 7.3, 37°C); Oceanobacillus iheyensis [Sanchez-Carron 2013]
- 0.18 mM for nicotinamide (pH 7.5, 60°C); Acidilobus saccharovorans [Stekhanova 2014b]
- 0.18 mM for nicotinamide (pH and temperature not specified in the publication); Acidilobus saccharovorans [Stekhanova 2014a]
- 0.19 mM for nicotinamide (recombinant mutant F68W/C133A, pH 7.3, 37°C); Oceanobacillus iheyensis [Sanchez-Carron 2013]
- 0.21 mM for 5-Methylnicotinamide (37°C, pH 7.3, mutant enzyme A151C); uncultured Acidobacteria bacterium [Zapata-Perez 2017]
- 0.21 mM for methylnicotinate (37°C, pH 7.3, mutant enzyme A151C); uncultured Acidobacteria bacterium [Zapata-Perez 2017]
- 0.21 mM for nicotinamide (about 3fold higher than with pyrazinamide as substrate); Saccharomyces cerevisiae [Hu 2007]
- 0.22 mM for Pyrazinamide (37°C, pH 7.3, mutant enzyme A151C); uncultured Acidobacteria bacterium [Zapata-Perez 2017]
- 0.23 mM for 5-Methylnicotinamide (37°C, pH 7.3, mutant enzyme H75S); uncultured Acidobacteria bacterium [Zapata-Perez 2017]
- 0.23 mM for nicotinamide (37°C, pH 7.3, mutant enzyme H75S); uncultured Acidobacteria bacterium [Zapata-Perez 2017]
- 0.26 mM for nicotinamide (recombinant wild-type enzyme, pH 7.3, 37°C); Oceanobacillus iheyensis [Sanchez-Carron 2013]
- 0.3 mM for Pyrazinamide; Mycobacterium tuberculosis [Boshoff 1998]
- 0.3 mM for Pyrazinamide (wild type enzyme, in 100 mM HEPES at pH 8.0 and 25°C); Mycobacterium tuberculosis [Seiner 2010]
- 0.33 mM for Pyrazinamide (37°C, pH 7.3, wild-type enzyme); uncultured Acidobacteria bacterium [Zapata-Perez 2017]
- 0.34 mM for ethyl nicotinate (recombinant mutant C133A, pH 7.3, 37°C); Oceanobacillus iheyensis [Sanchez-Carron 2013]
- 0.355 mM for methylnicotinate (pH 7.3, temperature not specified in the publication); unidentified [Zapata-Perez 2016]
- 0.36 mM for 5'-methylnicotinamide; Micrococcus luteus [Gadd 1974]
- 0.36 mM for nicotinamide (recombinant mutant Q96A, pH 7.3, 37°C); Oceanobacillus iheyensis [Sanchez-Carron 2013]
- 0.36 mM for Pyrazinamide (recombinant mutant C133A, pH 7.3, 37°C); Oceanobacillus iheyensis [Sanchez-Carron 2013]
- 0.39 mM for nicotinamide (37°C, pH 7.3, mutant enzyme W83F); uncultured Acidobacteria bacterium [Zapata-Perez 2017]
- 0.4 mM for nicotinamide (recombinant mutant C133A, pH 7.3, 37°C); Oceanobacillus iheyensis [Sanchez-Carron 2013]
- 0.41 mM for methylnicotinate (37°C, pH 7.3, mutant enzyme H75E); uncultured Acidobacteria bacterium [Zapata-Perez 2017]
- 0.41 mM for Pyrazinamide (pH 7.5, 60°C); Acidilobus saccharovorans [Stekhanova 2014b]
- 0.435 mM for 5-Methylnicotinamide (pH 7.3, temperature not specified in the publication); unidentified [Zapata-Perez 2016]
- 0.44 mM for methyl nicotinate (recombinant mutant Q96K, pH 7.3, 37°C); Oceanobacillus iheyensis [Sanchez-Carron 2013]
- 0.46 mM for ethylnicotinate (37°C, pH 7.3, mutant enzyme H75E); uncultured Acidobacteria bacterium [Zapata-Perez 2017]
- 0.5 mM for Pyrazinamide (recombinant mutant F68W, pH 7.3, 37°C); Oceanobacillus iheyensis [Sanchez-Carron 2013]
- 0.55 mM for 5-methyl nicotinamide (recombinant mutant Q96A, pH 7.3, 37°C); Oceanobacillus iheyensis [Sanchez-Carron 2013]
- 0.56 mM for methyl nicotinate (recombinant mutant Q96A, pH 7.3, 37°C); Oceanobacillus iheyensis [Sanchez-Carron 2013]
- 0.57 mM for nicotinamide (recombinant mutant Q96K, pH 7.3, 37°C); Oceanobacillus iheyensis [Sanchez-Carron 2013]
- 0.59 mM for Pyrazinamide (37°C, pH 7.3, mutant enzyme H75S); uncultured Acidobacteria bacterium [Zapata-Perez 2017]
- 0.62 mM for 5-methyl nicotinamide (recombinant mutant Q96K, pH 7.3, 37°C); Oceanobacillus iheyensis [Sanchez-Carron 2013]
- 0.64 mM for 5-methyl nicotinamide (recombinant mutant C133A, pH 7.3, 37°C); Oceanobacillus iheyensis [Sanchez-Carron 2013]
- 0.65 mM for nicotinamide; Aspergillus niger [Sarma 1964]
- 0.67 mM for Pyrazinamide (37°C, pH 7.3, mutant enzyme H75E); uncultured Acidobacteria bacterium [Zapata-Perez 2017]
- 0.68 mM for 5-methyl nicotinamide (recombinant wild-type enzyme, pH 7.3, 37°C); Oceanobacillus iheyensis [Sanchez-Carron 2013]
- 0.68 mM for methylnicotinate (37°C, pH 7.3, mutant enzyme H75S); uncultured Acidobacteria bacterium [Zapata-Perez 2017]
- 0.74 mM for 5-Methylnicotinamide (37°C, pH 7.3, mutant enzyme W83F); uncultured Acidobacteria bacterium [Zapata-Perez 2017]
- 0.81 mM for Pyrazinamide (recombinant wild-type enzyme, pH 7.3, 37°C); Oceanobacillus iheyensis [Sanchez-Carron 2013]
- 0.82 mM for Pyrazinamide (recombinant mutant E65H, pH 7.3, 37°C); Oceanobacillus iheyensis [Sanchez-Carron 2013]
- 0.83 mM for Pyrazinamide (recombinant mutant F68W/C133A, pH 7.3, 37°C); Oceanobacillus iheyensis [Sanchez-Carron 2013]
- 0.89 mM for ethylnicotinate (37°C, pH 7.3, mutant enzyme A151C); uncultured Acidobacteria bacterium [Zapata-Perez 2017]
- 0.89 mM for methyl nicotinate (recombinant mutant C133A, pH 7.3, 37°C); Oceanobacillus iheyensis [Sanchez-Carron 2013]
- 1.02 mM for ethyl nicotinate (recombinant wild-type enzyme, pH 7.3, 37°C); Oceanobacillus iheyensis [Sanchez-Carron 2013]
- 1.03 mM for methyl nicotinate (recombinant wild-type enzyme, pH 7.3, 37°C); Oceanobacillus iheyensis [Sanchez-Carron 2013]
- 1.08 mM for methylnicotinate (37°C, pH 7.3, wild-type enzyme); uncultured Acidobacteria bacterium [Zapata-Perez 2017]
- 1.09 mM for 5-Methylnicotinamide (37°C, pH 7.3, wild-type enzyme); uncultured Acidobacteria bacterium [Zapata-Perez 2017]
- 1.092 mM for ethylnicotinate (pH 7.3, temperature not specified in the publication); unidentified [Zapata-Perez 2016]
- 1.11 mM for ethyl nicotinate (recombinant mutant Q96K, pH 7.3, 37°C); Oceanobacillus iheyensis [Sanchez-Carron 2013]
- 1.15 mM for Pyrazinamide (recombinant mutant Q96K, pH 7.3, 37°C); Oceanobacillus iheyensis [Sanchez-Carron 2013]
- 1.2 mM for Pyrazinamide (recombinant mutant Q96A, pH 7.3, 37°C); Oceanobacillus iheyensis [Sanchez-Carron 2013]
- 1.21 mM for ethylnicotinate (37°C, pH 7.3, mutant enzyme H75S); uncultured Acidobacteria bacterium [Zapata-Perez 2017]
- 1.31 mM for ethylnicotinate (37°C, pH 7.3, wild-type enzyme); uncultured Acidobacteria bacterium [Zapata-Perez 2017]
- 1.43 mM for ethyl nicotinate (recombinant mutant Q96A, pH 7.3, 37°C); Oceanobacillus iheyensis [Sanchez-Carron 2013]
- 2.89 mM for Pyrazinamide (37°C, pH 7.3, mutant enzyme W83F); uncultured Acidobacteria bacterium [Zapata-Perez 2017]
- 3.59 mM for methylnicotinate (37°C, pH 7.3, mutant enzyme W83F); uncultured Acidobacteria bacterium [Zapata-Perez 2017]
- 3.84 mM for ethylnicotinate (37°C, pH 7.3, mutant enzyme W83F); uncultured Acidobacteria bacterium [Zapata-Perez 2017]
- 50 mM for nicotinamide; Rattus norvegicus [Petrack 1965]

References:
[Sarma 1964] Sarma, D.S.; Rajalakshmi, S.; Sarma, P. Studies on the enzymes involved in nicotinamide adenine dinucleotide metabolism in Aspergillus niger (1964), Biochim. Biophys. Acta, 81, 311-322.
[Petrack 1965] Petrack, B.; Greengard, P.; Craston, N.; Sheppy, F. Nicotinamide deaminase from mammalian liver (1965), J. Biol. Chem., 240, 1725-1730.
[Pardee 1971] Pardee, B.P. Hyperproduction and purification of nicotinamide deamidase, a microconstitutive enzyme of Escherichia coli (1971), J. Biol. Chem., 246, 6792-6796.
[Albizati 1972] Albizati, L.D.; Hedrick, J.L. Active-site studies on rabbit liver nicotinamide deamidase (1972), Biochemistry, 11, 1508-1516.
[Tanigawa 1972] Tanigawa, J.; Shimiyama, M.; Dohi, K.; Ueda, I. Purification and properties of nicotinamide deamidase from Flavobacterium peregrinum (1972), J. Biol. Chem., 247, 8036-8042.
[Gillam 1973] Gillam, S.S.; Watson, J.G.; Chaykin, S. Nicotinamide deamidase from rabbit liver. 3. Inhibition and sedimentation studies (1973), Arch. Biochem. Biophys., 157, 268-284.
[Gadd 1974] Gadd, R.E.A.; Johson, W.J. Kinetic studies of nicotinamide deaminase from Micrococcus lysodeikticus (1974), Int. J. Biochem., 5, 397-407.
[Johnson 1974] Johnson, W.J.; Gadd, R.E.A. Inhibition of nicotinamide deaminase from Micrococcus lysodeikticus by analogues of nicotinamide (1974), Int. J. Biochem., 5, 633-641.
[Foster 1979] Foster, W.J.; Kinney, D.M.; Moat, A.G. Pyridine nucleotide cycle of Salmonella typhimurium: regulation of nicotinic acid phosphoribosyltransferase and nicotinamide deamidase (1979), J. Bacteriol., 138, 957-961.
[Wintzerith 1980] Wintzerith, M.; Dierich, A.; Mandel, P. Purification and characterization of a nicotinamide deamidase released into the growth medium of neuroblastoma in vitro (1980), Biochim. Biophys. Acta, 613, 191-202.
[Tanigawa 1980] Tanigawa, Y.; Shimiyama, M.; Ueda, I. Nicotinamide deamidase from Flavobacterium peregrinum (1980), Methods Enzymol., 66, 132-136.
[Yan 1987] Yan, C.; Sloan, D.L. Purification and characterization of nicotinamide deamidase from yeast (1987), J. Biol. Chem., 262, 9082-9087.
[Sun 1999] Sun, Z.; Zhang, Y. Reduced pyrazinamidase activity and the natural resistance of Mycobacterium kansasii to the antituberculois drug pyrazinamide (1999), Antimicrob. Agents Chemother., 43, 537-542.
[Boshoff 1998] Boshoff, H.I.; Mizrahi, V. Purification, gene cloning, targeted knockout, overexpression, and biochemical characterization of the major pyrazinamidase from Mycobacterium smegmatis (1998), J. Bacteriol., 180, 5809-5814.
[Zrez 1990] Zrez, C.R.; Roth, E.F.; Schulman, S.; Tanaka, K.R. Increased nicotinamideadenine dinucleotide content and synthesis in Plasmodium falciparum - infected human erythrocytes (1990), Blood, 75, 1705-1710.
[Kgayama 1990] Kgayama, T.; Ohe, T. Purification and properties of an aromatic amidase from Pseudomonas sp. GDI 211 (1990), Agric. Biol. Chem., 54, 2565-2571.
[Gallo 2004] Gallo, C.M.; Smith, D.L.; Smith, J.S. Nicotinamide clearance by Pnc1 directly regulates Sir2-mediated silencing and longevity (2004), Mol. Cell. Biol., 24, 1301-1312.
[Hu 2007] Hu, G.; Taylor, A.B.; McAlister-Henn, L.; Hart, P.J. Crystal structure of the yeast nicotinamidase Pnc1p (2007), Arch. Biochem. Biophys., 461, 66-75.
[Wang 2007] Wang, G.; Pichersky, E. Nicotinamidase participates in the salvage pathway of NAD biosynthesis in Arabidopsis (2007), Plant J., 49, 1020-1029.
[Hunt 2007] Hunt, L.; Holdsworth, M.J.; Gray, J.E. Nicotinamidase activity is important for germination (2007), Plant J., 51, 341-351.
[French 2010a] French, J.B.; Cen, Y.; Vrablik, T.L.; Xu, P.; Allen, E.; Hanna-Rose, W.; Sauve, A.A. Characterization of nicotinamidases: steady state kinetic parameters, classwide inhibition by nicotinaldehydes, and catalytic mechanism (2010), Biochemistry, 49, 10421-10439.
[French 2010b] French, J.B.; Cen, Y.; Sauve, A.A.; Ealick, S.E. High-resolution crystal structures of Streptococcus pneumoniae nicotinamidase with trapped intermediates provide insights into the catalytic mechanism and inhibition by aldehydes (2010), Biochemistry, 49, 8803-8812.
[Seiner 2010] Seiner, D.R.; Hegde, S.S.; Blanchard, J.S. Kinetics and inhibition of nicotinamidase from Mycobacterium tuberculosis (2010), Biochemistry, 49, 9613-9619.
[Smith 2012] Smith, B.C.; Anderson, M.A.; Hoadley, K.A.; Keck, J.L.; Cleland, W.W.; Denu, J.M. Structural and kinetic isotope effect studies of nicotinamidase (Pnc1) from Saccharomyces cerevisiae (2012), Biochemistry, 51, 243-256.
[Stekhanova 2014a] Stekhanova, T.N.; Bezsudnova, E.Y.; Mardanov, A.V.; Osipov, E.M.; Ravin, N.V.; Skryabin, K.G.; Popov, V.O. Nicotinamidase from the thermophilic archaeon Acidilobus saccharovorans: structural and functional characteristics (2014), Biochemistry, 79, 54-61.
[Stekhanova 2014b] Stekhanova, T.N.; Bezsudnova, E.Y.; Mardanov, A.V.; Osipov, E.M.; Ravin, N.V.; Skryabin, K.G.; Popov, V.O. Nicotinamidase from the thermophilic archaeon Acidilobus saccharovorans: structural and functional characteristics (2014), Biochemistry (Moscow), 79, 54-61.
[Sanchez-Carron 2013] Sanchez-Carron, G.; Garcia-Garcia, M.I.; Zapata-Perez, R.; Takami, H.; Garcia-Carmona, F.; Sanchez-Ferrer, A. Biochemical and mutational analysis of a novel nicotinamidase from Oceanobacillus iheyensis HTE831 (2013), PLoS ONE, 8, e56727.
[Zapata-Perez 2016] Zapata-Perez, R.; Garcia-Saura, A.G.; Jebbar, M.; Golyshin, P.N.; Sanchez-Ferrer, A. Combined whole-cell high-throughput functional screening for identification of new nicotinamidases/pyrazinamidases in metagenomic/polygenomic libraries (2016), Front. Microbiol., 7, 1915 .
[Taniguchi 2017] Taniguchi, H.; Sungwallek, S.; Chotchuang, P.; Okano, K.; Honda, K. A key enzyme of the NAD+ salvage pathway in Thermus thermophilus characterization of nicotinamidase and the impact of its gene deletion at high temperatures (2017), J. Bacteriol., 199, e00359-17 .
[Zapata-Perez 2017] Zapata-Perez, R.; Martinez-Monino, A.B.; Garcia-Saura, A.G.; Cabanes, J.; Takami, H.; Sanchez-Ferrer, A. Biochemical characterization of a new nicotinamidase from an unclassified bacterium thriving in a geothermal water stream microbial mat community (2017), PLoS ONE, 12, e0181561 .